streptothricin F, streptothricin D biosynthetic gene cluster from Streptomyces  TP-A0356 (MIBiG BGC0003156)

Organism: Streptomyces  TP-A0356 (NCBI taxon 1359208)
Biosynthetic class: NRPS, Type III; saccharide (glycosyltransferase AGR39406.1 (evidence: Knock-out construct [doi:10.1002/anie.201412190]))
Locus: KC935381.1, positions 6201-33910. Evidence linking the locus to the compound: Heterologous expression [doi:10.1007/s11427-013-4504-2]
Annotation: completeness complete, quality high, entry pending.

Compounds
- streptothricin F: class Monosaccharide; moieties β-Lysine polymer, streptolidine, D-gulosamine; SMILES NCCC[C@H](N)CC(=O)N[C@@H]1[C@H](O)[C@@H](OC(N)=O)[C@@H](CO)O[C@H]1\N=C1\N[C@H]2[C@H](N1)C(=O)NC[C@H]2O; structure evidence: MS/MS [doi:10.1007/s11427-013-4504-2]; database ids pubchem:197034
- streptothricin D: class Monosaccharide; moieties β-Lysine polymer, streptolidine, D-gulosamine; SMILES NCCC[C@H](N)CC(=O)NCCC[C@H](N)CC(=O)NCCC[C@H](N)CC(=O)N[C@@H]1[C@H](O)[C@@H](OC(N)=O)[C@@H](CO)O[C@H]1\N=C1\N[C@H]2[C@H](N1)C(=O)NC[C@H]2O; structure evidence: MS/MS [doi:10.1007/s11427-013-4504-2]; database ids pubchem:199159

Genes, in cluster order
- stnA (AGR39400.1): StnA
- AGR39401.1: StnB
- AGR39402.1: StnC. predicted role: biosynthetic, additional; domains PF00561, Abhydrolase_6
- AGR39403.1: StnD. predicted role: biosynthetic, additional; domains APH
- AGR39404.1: StnE. predicted role: biosynthetic, additional; domain order AMP-binding
- AGR39405.1: StnF
- AGR39406.1: StnG. predicted role: biosynthetic, additional; domains Glycos_transf_2
- AGR39407.1: StnH. predicted role: biosynthetic, additional; domains Dala_Dala_lig_C
- AGR39408.1: StnI. predicted role: biosynthetic, additional; domains PIG-L
- AGR39409.1: StnJ. predicted role: biosynthetic, additional; domain order NAD_binding_4
- AGR39410.1: StnK
- AGR39411.1: StnL. predicted role: biosynthetic, additional; domains TauD
- AGR39412.1: StnM. predicted role: biosynthetic, additional; domain order AMP-binding
- AGR39413.1: StnN. predicted role: biosynthetic, additional; domain order Aminotran_1_2
- AGR39414.1: StnO
- AGR39415.1: StnP
- AGR39416.1: StnQ. predicted role: biosynthetic, additional; domains Carbam_trans_N
- AGR39417.1: StnR. predicted role: biosynthetic, additional; domain order PP-binding - Epimerization
- AGR39418.1: StnS. predicted role: biosynthetic, additional; domain order AMP-binding
- AGR39419.1: StnT. predicted role: transport
- AGR39420.1: StnU. predicted role: transport

References: doi:10.1007/s11427-013-4504-2, doi:10.1002/anie.201412190